Ubiquinone biosynthesis in Xylella fastidiosa (strain Temecula1 / ATCC 700964)

Class: Cofactor biosynthesis

Member: 3-demethoxyubiquinol 3-hydroxylase, gene coq7 (PD_0753), UniProt Q87DD2, EC 1.14.99.60
  a 5-methoxy-2-methyl-3-(all-trans-polyprenyl)benzene-1,4-diol + AH2 + O2 = a 3-demethylubiquinol + A + H2O [RHEA:50908]
  Cofactors: Fe cation
  Location: Cell membrane; Peripheral membrane protein
  Evidence for the pathway: by sequence model
Member: 4-hydroxybenzoate octaprenyltransferase, gene ubiA (PD_0046), UniProt Q87F82, EC 2.5.1.39
  all-trans-octaprenyl diphosphate + 4-hydroxybenzoate = 4-hydroxy-3-(all-trans-octaprenyl)benzoate + diphosphate [RHEA:27782]
  Cofactors: Mg(2+)
  Location: Cell inner membrane; Multi-pass membrane protein
  Evidence for the pathway: by sequence model
Member: Ubiquinone/menaquinone biosynthesis C-methyltransferase UbiE, gene ubiE (PD_0704), UniProt Q87DI1, EC 2.1.1.163, 2.1.1.201
  a 2-demethylmenaquinol + S-adenosyl-L-methionine = a menaquinol + S-adenosyl-L-homocysteine + H(+) [RHEA:42640]
  a 2-methoxy-6-(all-trans-polyprenyl)benzene-1,4-diol + S-adenosyl-L-methionine = a 5-methoxy-2-methyl-3-(all-trans-polyprenyl)benzene-1,4-diol + S-adenosyl-L-homocysteine + H(+) [RHEA:28286]
  Evidence for the pathway: by sequence model
Member: Ubiquinone biosynthesis O-methyltransferase, gene ubiG (PD_1488), UniProt Q87BG5, EC 2.1.1.222, 2.1.1.64
  a 3-demethylubiquinol + S-adenosyl-L-methionine = a ubiquinol + S-adenosyl-L-homocysteine + H(+) [RHEA:44380]
  a 3-(all-trans-polyprenyl)benzene-1,2-diol + S-adenosyl-L-methionine = a 2-methoxy-6-(all-trans-polyprenyl)phenol + S-adenosyl-L-homocysteine + H(+) [RHEA:31411]
  Function: O-methyltransferase that catalyzes the 2 O-methylation steps in the ubiquinone biosynthetic pathway.
  Evidence for the pathway: by sequence model
Regulator: Probable protein kinase UbiB, gene ubiB (PD_1034), UniProt Q87CN1, EC 2.7.-.-
  Location: Cell inner membrane; Multi-pass membrane protein
  Function: Is probably a protein kinase regulator of UbiI activity which is involved in aerobic coenzyme Q (ubiquinone) biosynthesis.
